Sphingolipid metabolism (KEGG pathway; reactions matched in BKMS-react)

- arylsulfatase (type I) (EC 3.1.6.1) [Homo sapiens ARSF, ARSG, ARSK, ARSL, SULF1, SULF2; Mus musculus Arsg, Arsk, Sulf1, Sulf2]; glycosulfatase (EC 3.1.6.3); cerebroside-sulfatase (EC 3.1.6.8) [Homo sapiens ARSA; Mus musculus Arsa]: a cerebroside 3-sulfate + H2O = a cerebroside + sulfate
   note: natural substrates
   ids: KEGG R04856,R06280; MetaCyc CEREBROSIDE-SULFATASE-RXN; BRENDA BR15975,BS93878
- glycosylceramidase (EC 3.2.1.62) [Homo sapiens LCT]; steryl-beta-glucosidase (EC 3.2.1.104); beta-glucosidase (EC 3.2.1.21) [Homo sapiens GBA3; Escherichia coli K-12 bglX; Arabidopsis thaliana BGLU1, BGLU2, BGLU3, BGLU4, BGLU5, BGLU6, BGLU7, BGLU8, BGLU9, BGLU10, BGLU11, BGLU12]; glucosylceramidase (EC 3.2.1.45) [Homo sapiens GBA1, GBA2, GBA3; Mus musculus Gba1, Gba2]: a D-glucosyl-N-acylsphingosine + H2O = D-glucose + a ceramide
   note: natural substrates
   ids: KEGG R01498; MetaCyc GLUCOSYLCERAMIDASE-RXN; SABIO-RK 12280; BRENDA BR16004,BR22668
- endoglycosylceramidase (EC 3.2.1.123); beta-glucosidase (EC 3.2.1.21) [Homo sapiens GBA3; Escherichia coli K-12 bglX; Arabidopsis thaliana BGLU1, BGLU2, BGLU3, BGLU4, BGLU5, BGLU6, BGLU7, BGLU8, BGLU9, BGLU10, BGLU11, BGLU12]; galactosylceramidase (EC 3.2.1.46) [Homo sapiens GALC, GBA1, GBA2, GBA3; Mus musculus Galc, Gba1, Gba2]; glycosylceramidase (EC 3.2.1.62) [Homo sapiens LCT]: a D-galactosyl-N-acylsphingosine + H2O = D-galactose + a ceramide
   note: natural substrates
   ids: KEGG R03617; MetaCyc GALACTOSYLCERAMIDASE-RXN; SABIO-RK 3399; BRENDA BR19215,BR53431,BS140063
- 3-dehydrosphinganine reductase (EC 1.1.1.102) [Homo sapiens KDSR; Mus musculus Kdsr; Saccharomyces cerevisiae S288C TSC10; Arabidopsis thaliana TSC10A, TSC10B]: sphinganine + NADP+ = 3-dehydrosphinganine + NADPH + H+
   note: natural substrates
   ids: KEGG R02978; MetaCyc 3-DEHYDROSPHINGANINE-REDUCTASE-RXN,RXN-20505; BRENDA BR29168
- sphingosine kinase (EC 2.7.1.91) [Homo sapiens SPHK1, SPHK2; Mus musculus Sphk1, Sphk2; Saccharomyces cerevisiae S288C LCB4, LCB5; Arabidopsis thaliana SPHK1, SPHK2]: ATP + sphinganine = ADP + sphinganine 1-phosphate
   note: natural substrates
   ids: KEGG R02976; MetaCyc SPHINGANINE-KINASE-RXN; SABIO-RK 2830; BRENDA BS370403
- sphingosine N-acyltransferase (EC 2.3.1.24) [Homo sapiens CERS1, CERS2, CERS3, CERS4, CERS5, CERS6; Mus musculus Cers1, Cers2, Cers3, Cers4, Cers5, Cers6]; sphingoid base N-palmitoyltransferase (EC 2.3.1.291) [Homo sapiens CERS5, CERS6; Mus musculus Cers5, Cers6; Arabidopsis thaliana LOH2]; very-long-chain ceramide synthase (EC 2.3.1.297) [Homo sapiens CERS2, CERS3; Mus musculus Cers2, Cers3; Saccharomyces cerevisiae S288C LAC1, LAG1]; ultra-long-chain ceramide synthase (EC 2.3.1.298) [Homo sapiens CERS3; Mus musculus Cers3]; sphingoid base N-stearoyltransferase (EC 2.3.1.299) [Homo sapiens CERS1; Mus musculus Cers1]: acyl-CoA + sphinganine = N-acylsphinganine + CoA
   note: natural substrates, generic
   ids: KEGG R06517; MetaCyc RXN-7792; BRENDA BS320738,BS449519
- sphingolipid C4-monooxygenase (EC 1.14.18.5) [Homo sapiens DEGS2; Mus musculus Degs2; Arabidopsis thaliana SBH1, SBH2]: Sphinganine + 2 Ferrocytochrome b5 + Oxygen + 2 H+ <=> Phytosphingosine + 2 Ferricytochrome b5 + H2O
   note: natural substrates, protein
   ids: KEGG R06525; MetaCyc RXN3O-1380
- sphingosine N-acyltransferase (EC 2.3.1.24) [Homo sapiens CERS1, CERS2, CERS3, CERS4, CERS5, CERS6; Mus musculus Cers1, Cers2, Cers3, Cers4, Cers5, Cers6]; sphingoid base N-palmitoyltransferase (EC 2.3.1.291) [Homo sapiens CERS5, CERS6; Mus musculus Cers5, Cers6; Arabidopsis thaliana LOH2]; very-long-chain ceramide synthase (EC 2.3.1.297) [Homo sapiens CERS2, CERS3; Mus musculus Cers2, Cers3; Saccharomyces cerevisiae S288C LAC1, LAG1]; ultra-long-chain ceramide synthase (EC 2.3.1.298) [Homo sapiens CERS3; Mus musculus Cers3]; sphingoid base N-stearoyltransferase (EC 2.3.1.299) [Homo sapiens CERS1; Mus musculus Cers1]: an acyl-CoA + sphingosine = CoA + a ceramide
   note: natural substrates, generic, protein
   ids: KEGG R01496; MetaCyc RXN-20352,SPHINGOSINE-N-ACYLTRANSFERASE-RXN; BRENDA BR44023
- serine C-palmitoyltransferase (EC 2.3.1.50) [Homo sapiens SPTLC1, SPTLC2, SPTLC3; Mus musculus Sptlc1, Sptlc2, Sptlc3; Saccharomyces cerevisiae S288C LCB2, LCB1; Arabidopsis thaliana LCB2a, LCB2b, LCB1]: palmitoyl-CoA + L-serine = CoA + 3-dehydro-D-sphinganine + CO2
   note: natural substrates
   ids: KEGG R01281; MetaCyc SERINE-C-PALMITOYLTRANSFERASE-RXN; SABIO-RK 1497; BRENDA BR44052
- sphingosine beta-galactosyltransferase (EC 2.4.1.23): UDP-alpha-D-galactose + sphingosine = UDP + psychosine
   note: natural substrates
   ids: KEGG R01928; MetaCyc 2.4.1.23-RXN; BRENDA BR44204
- glucosylceramide beta-1,4-galactosyltransferase (EC 2.4.1.274) [Homo sapiens B4GALT5, B4GALT6; Mus musculus B4galt5, B4galt6]: UDP-alpha-D-galactose + beta-D-glucosyl-(1<->1)-ceramide = UDP + beta-D-galactosyl-(1->4)-beta-D-glucosyl-(1<->1)-ceramide
   note: natural substrates, generic
   ids: KEGG R03354,R06276; MetaCyc RXN-12119; BRENDA BR49761
- N-acylsphingosine galactosyltransferase (EC 2.4.1.47) [Homo sapiens UGT8; Mus musculus Ugt8]: UDP-alpha-D-galactose + a ceramide = UDP + a beta-D-galactosylceramide
   note: N-Acyl group can be 2-hydroxylated (see R04322).; N-Acyl group can be 2-hydroxylated.; natural substrates, generic
   ids: KEGG R01500,R06277; MetaCyc 2.4.1.47-RXN; BRENDA BR44227,BS322811
-  (EC 2.4.1); digalactosyldiacylglycerol synthase (EC 2.4.1.241) [Arabidopsis thaliana DGD1, DGD2]: Galactosylceramide + UDP-alpha-D-galactose <=> Digalactosylceramide + UDP
   note: natural substrates, generic
   ids: KEGG R04016,R06234; MetaCyc RXN-18302
- ceramide glucosyltransferase (EC 2.4.1.80) [Homo sapiens UGCG; Mus musculus Ugcg]: UDP-alpha-D-glucose + an N-acylsphingosine = UDP + a beta-D-glucosyl-N-acylsphingosine
   note: natural substrates, generic
   ids: KEGG R01497,R06275; MetaCyc CERAMIDE-GLUCOSYLTRANSFERASE-RXN,RXN-18272; BRENDA BR44252,BS378013
- sphingosine kinase (EC 2.7.1.91) [Homo sapiens SPHK1, SPHK2; Mus musculus Sphk1, Sphk2; Saccharomyces cerevisiae S288C LCB4, LCB5; Arabidopsis thaliana SPHK1, SPHK2]: ATP + a sphingoid base = ADP + a sphingoid base 1-phosphate
   note: natural substrates
   ids: KEGG R01926; MetaCyc RXN3DJ-11417; SABIO-RK 1980; BRENDA BR44314
- sphingosine cholinephosphotransferase (EC 2.7.8.10): CDP-choline + sphingosine = CMP + sphingosyl-phosphocholine
   note: natural substrates
   ids: KEGG R01929; MetaCyc 2.7.8.10-RXN; BRENDA BR47906
- ceramide cholinephosphotransferase (EC 2.7.8.3): CDP-choline + a ceramide = CMP + sphingomyelin
   note: natural substrates, generic
   ids: KEGG R01891; MetaCyc CERAMIDE-CHOLINEPHOSPHOTRANSFERASE-RXN; BRENDA BR48093
- sphingomyelin synthase (EC 2.7.8.27) [Homo sapiens SGMS1, SGMS2; Mus musculus Sgms1, Sgms2]: a ceramide + a phosphatidylcholine = a sphingomyelin + a 1,2-diacyl-sn-glycerol
   note: natural substrates, generic
   ids: KEGG R08969; MetaCyc 2.7.8.27-RXN; BRENDA BR48769
- sphingolipid 4-desaturase (EC 1.14.19.17) [Homo sapiens DEGS1, DEGS2; Mus musculus Degs1, Degs2; Arabidopsis thaliana At4g04930]: a dihydroceramide + 2 ferrocytochrome b5 + O2 + 2 H+ = a (4E)-sphing-4-enine ceramide + 2 ferricytochrome b5 + 2 H2O
   note: natural substrates, generic, protein
   ids: KEGG R06519; MetaCyc RXN-16332; BRENDA BR51368
- sphingolipid C4-monooxygenase (EC 1.14.18.5) [Homo sapiens DEGS2; Mus musculus Degs2; Arabidopsis thaliana SBH1, SBH2]: a dihydroceramide + 2 ferrocytochrome b5 + O2 + 2 H+ = a (4R)-4-hydroxysphinganine ceramide + 2 ferricytochrome b5 + H2O
   note: natural substrates, generic, protein
   ids: KEGG R06526; BRENDA BR50264
- no enzyme assigned;  (EC 3.1.3); phosphatidate phosphatase (EC 3.1.3.4) [Homo sapiens LPIN1, LPIN2, LPIN3, PLPP1, PLPP2, PLPP3, PLPP4, PLPP5; Mus musculus Lpin1, Lpin2, Lpin3, Plpp1, Plpp2, Plpp3, Plpp4, Plpp5; Saccharomyces cerevisiae S288C APP1, DPP1, LPP1, PAH1; Escherichia coli K-12 pgpB; Arabidopsis thaliana PAH1, PAH2]; lipid-phosphate phosphatase (EC 3.1.3.76) [Homo sapiens EPHX2; Mus musculus Ephx2]: sphingosine 1-phosphate + H2O = sphingosine + phosphate
   note: phosphohydrolase; natural substrates
   ids: KEGG R06521; MetaCyc RXN3DJ-25; SABIO-RK 6097; BRENDA BS380760
-  (EC 3.1.3); phosphatidate phosphatase (EC 3.1.3.4) [Homo sapiens LPIN1, LPIN2, LPIN3, PLPP1, PLPP2, PLPP3, PLPP4, PLPP5; Mus musculus Lpin1, Lpin2, Lpin3, Plpp1, Plpp2, Plpp3, Plpp4, Plpp5; Saccharomyces cerevisiae S288C APP1, DPP1, LPP1, PAH1; Escherichia coli K-12 pgpB; Arabidopsis thaliana PAH1, PAH2]: dihydro-sphingosine-1-phosphate + H2O = dihydro-sphingosine + phosphate
   note: phosphohydrolase; natural substrates
   ids: KEGG R06520; MetaCyc DHS-PHOSPHATASE-RXN; SABIO-RK 6096; BRENDA BS391833
-  (EC 4.1.2); sphinganine-1-phosphate aldolase (EC 4.1.2.27) [Homo sapiens SGPL1; Mus musculus Sgpl1; Saccharomyces cerevisiae S288C DPL1; Arabidopsis thaliana DPL1];  (EC 4.3.2): D-(+)-erythro-sphingosine 1-phosphate = phosphoethanolamine + (2E)-hexadecenal
   note: natural substrates
   ids: KEGG R06516; MetaCyc RXN3DJ-11230; BRENDA BS416810
- galactosylceramide sulfotransferase (EC 2.8.2.11) [Homo sapiens GAL3ST1; Mus musculus Gal3st1]: 3'-phosphoadenylyl sulfate + a galactosylceramide = adenosine 3',5'-bisphosphate + a galactosylceramidesulfate
   note: natural substrates
   ids: KEGG R04017,R06279; MetaCyc GALACTOSYLCERAMIDE-SULFOTRANSFERASE-RXN; BRENDA BR48106,BS360169,BS360170,BS398675,BS436817
- galactosylceramide sulfotransferase (EC 2.8.2.11) [Homo sapiens GAL3ST1; Mus musculus Gal3st1]: 3'-Phosphoadenylyl sulfate + Digalactosylceramide <=> Adenosine 3',5'-bisphosphate + Digalactosylceramide sulfate
   note: natural substrates, generic
   ids: KEGG R05105,R06122; MetaCyc RXN-18303
- sphingosine N-acyltransferase (EC 2.3.1.24) [Homo sapiens CERS1, CERS2, CERS3, CERS4, CERS5, CERS6; Mus musculus Cers1, Cers2, Cers3, Cers4, Cers5, Cers6]: Acyl-CoA + Sphingosyl-phosphocholine <=> CoA + Sphingomyelin
   note: natural substrates
   ids: KEGG R02543
- ceramidase (EC 3.5.1.23) [Homo sapiens ACER1, ACER2, ACER3, ASAH1, ASAH2, NAAA; Mus musculus Acer1, Acer2, Acer3, Asah1, Asah2, Naaa; Arabidopsis thaliana NCER1, NCER2, NCER3, TOD1]: dihydroceramide + H2O = dihydrosphingosine + fatty acid
   note: natural substrates, generic
   ids: KEGG R06518; BRENDA BS413350
-  (EC 2.7.8);  (EC 2.7.8.v): CDP-ethanolamine + N-Acylsphingosine <=> CMP + Ceramide phosphoethanolamine
   note: natural substrates, generic
   ids: KEGG R01503; MetaCyc RXN-23273
-  (EC 2.7.8): CMP-2-aminoethylphosphonate + N-Acylsphingosine <=> Ceramide 2-aminoethylphosphonate + CMP
   note: natural substrates
   ids: KEGG R04921
- beta-galactosidase (EC 3.2.1.23) [Homo sapiens GLB1, GLB1L, GLB1L2, GLB1L3; Mus musculus Glb1, Glb1l, Glb1l2, Glb1l3; Escherichia coli K-12 ebgA, lacZ; Arabidopsis thaliana BGAL10, BGAL11, BGAL12, BGAL13, BGAL14, BGAL15, BGAL16, BGAL17, BGAL1, BGAL2, BGAL3, BGAL4; Bacillus subtilis subsp. subtilis str. 168 yesZ, ganA]: Lactosylceramide + H2O <=> Glucosylceramide + D-Galactose
   note: natural substrates, generic
   ids: KEGG R03355
- exo-alpha-sialidase (EC 3.2.1.18) [Homo sapiens NEU1, NEU2, NEU3, NEU4; Mus musculus Neu1, Neu2, Neu3, Neu4]: Galactosylceramide + N-Acetylneuraminate <=> GM4 + H2O
   note: natural substrates, generic
   ids: KEGG R04018
- very-long-chain ceramide synthase (EC 2.3.1.297) [Homo sapiens CERS2, CERS3; Mus musculus Cers2, Cers3; Saccharomyces cerevisiae S288C LAC1, LAG1]: C26-CoA + Phytosphingosine <=> CoA + Phytoceramide
   note: LAC1, LAG1; natural substrates, generic
   ids: KEGG R06527
- ceramidase (EC 3.5.1.23) [Homo sapiens ACER1, ACER2, ACER3, ASAH1, ASAH2, NAAA; Mus musculus Acer1, Acer2, Acer3, Asah1, Asah2, Naaa; Arabidopsis thaliana NCER1, NCER2, NCER3, TOD1]: a ceramide + H2O = a carboxylate + sphingosine
   note: natural substrates
   ids: KEGG R01493,R01494; MetaCyc CERAMIDASE-RXN,RXN-11375; SABIO-RK 1667; BRENDA BR19241,BS116225
- sphinganine-1-phosphate aldolase (EC 4.1.2.27) [Homo sapiens SGPL1; Mus musculus Sgpl1; Saccharomyces cerevisiae S288C DPL1; Arabidopsis thaliana DPL1]: Sphinganine 1-phosphate = phosphoethanolamine + palmitaldehyde
   note: natural substrates
   ids: KEGG R02464; MetaCyc SPHINGANINE-1-PHOSPHATE-ALDOLASE-RXN; BRENDA BR359
- alpha-galactosidase (EC 3.2.1.22) [Homo sapiens GLA, MYORG; Mus musculus Gla, Myorg; Escherichia coli K-12 melA; Arabidopsis thaliana AGAL1, AGAL2, AGAL3; Bacillus subtilis subsp. subtilis str. 168 melA]: digalactosylceramide + H2O = galactose + galactosylceramide
   note: natural substrates, generic
   ids: KEGG R04019,R06094; BRENDA BS452754
- phospholipase D (EC 3.1.4.4) [Homo sapiens ENPP2, PLD1, PLD2; Mus musculus Enpp2, Pld1, Pld2; Saccharomyces cerevisiae S288C SPO14; Arabidopsis thaliana PLDALPHA1, PLDALPHA2, PLDALPHA3, PLDALPHA4, PLDBETA1, PLDBETA2, PLDDELTA, PLDGAMMA1, PLDGAMMA2, PLDGAMMA3, PLDZETA1, PLPZETA2]; sphingomyelin phosphodiesterase D (EC 3.1.4.41): sphingomyelin + H2O = ceramide phosphate + choline
   note: natural substrates, generic
   ids: KEGG R02542; MetaCyc SPHINGOMYELIN-PHOSPHODIESTERASE-D-RXN; BRENDA BR15963
- sphingomyelin phosphodiesterase (EC 3.1.4.12) [Homo sapiens SMPD1, ENPP7, SMPD3, SMPD4, SMPD2; Mus musculus Smpd1, Enpp7, Smpd3, Smpd4, Smpd5, Smpd2]; phospholipase C (EC 3.1.4.3) [Homo sapiens SMPD1, PHOSPHO1, SGMS1, SGMS2; Mus musculus Smpd1, Phospho1, Sgms1, Sgms2; Arabidopsis thaliana NPC4, NPC5]: a sphingomyelin + H2O = a ceramide + phosphocholine
   note: natural substrates
   ids: KEGG R02541; MetaCyc SPHINGOMYELIN-PHOSPHODIESTERASE-RXN; SABIO-RK 2460; BRENDA BR15953
- ceramidase (EC 3.5.1.23) [Homo sapiens ACER1, ACER2, ACER3, ASAH1, ASAH2, NAAA; Mus musculus Acer1, Acer2, Acer3, Asah1, Asah2, Naaa; Arabidopsis thaliana NCER1, NCER2, NCER3, TOD1]: phytoceramide + H2O = phytosphingosine + fatty acid
   note: YPC1, YDC1; natural substrates, generic
   ids: KEGG R06528; BRENDA BS413533
- diacylglycerol kinase (ATP) (EC 2.7.1.107) [Homo sapiens AGK, DGKA, DGKB, DGKD, DGKE, DGKG, DGKH, DGKI, DGKK, DGKQ, DGKZ; Mus musculus Agk, Dgka, Dgkb, Dgkd, Dgke, Dgkg, Dgkh, Dgki, Dgkq, Dgkz; Escherichia coli K-12 dgkA; Arabidopsis thaliana DGK1, DGK2, DGK3, DGK4, DGK5, DGK6, DGK7; Bacillus subtilis subsp. subtilis str. 168 dagK]; ceramide kinase (EC 2.7.1.138) [Homo sapiens AGK, CERK; Mus musculus Agk, Cerk; Arabidopsis thaliana CERK]: ATP + ceramide = ADP + ceramide 1-phosphate
   note: natural substrates
   ids: KEGG R01495; MetaCyc CERAMIDE-KINASE-RXN; SABIO-RK 1668; BRENDA BR47750
-  (EC 3.1.3); phosphatidate phosphatase (EC 3.1.3.4) [Homo sapiens LPIN1, LPIN2, LPIN3, PLPP1, PLPP2, PLPP3, PLPP4, PLPP5; Mus musculus Lpin1, Lpin2, Lpin3, Plpp1, Plpp2, Plpp3, Plpp4, Plpp5; Saccharomyces cerevisiae S288C APP1, DPP1, LPP1, PAH1; Escherichia coli K-12 pgpB; Arabidopsis thaliana PAH1, PAH2]: ceramide 1-phosphate + H2O = ceramide + phosphate
   note: phosphohydrolase; natural substrates
   ids: KEGG R06522; SABIO-RK 6098; BRENDA BS381641
Gene names in square brackets are Swiss-Prot proteins with that EC number.